Transcription factor: NR2E1 (nuclear receptor subfamily 2 group E member 1)
Organism: Homo sapiens
Source: CollecTRI
Content: signed transcription factor to target gene interactions collected from curated and text-mined resources

Activated targets (3):
- VEGFA (vascular endothelial growth factor A): ExTRI, NTNU curated; PMID 23213445
- GFAP (glial fibrillary acidic protein): Pavlidis2021; PMID 22194602
- FABP7 (fatty acid binding protein 7): Pavlidis2021; PMID 22194602

Repressed targets (4):
- CDKN1A (cyclin dependent kinase inhibitor 1A): ExTRI, NTNU curated, Pavlidis2021; PMID 21957244, 22194602
- GADD45G (growth arrest and DNA damage inducible gamma): Pavlidis2021; PMID 22194602
- NR2E1 (nuclear receptor subfamily 2 group E member 1): ExTRI, NTNU curated, Pavlidis2021; PMID 22194602, 8430097
- PTEN (phosphatase and tensin homolog): DoRothEA-A, ExTRI; PMID 16702404, 17873065, 18391013

Targets with no sign in the literature, counted as activated by default (10):
- TGFA (transforming growth factor alpha): ExTRI; PMID 17644000
- ATCAY (ATCAY kinesin light chain interacting caytaxin): ExTRI; PMID 17644000
- DCX (doublecortin): ExTRI; PMID 20599619
- SIRT1 (sirtuin 1): ExTRI; PMID 19555662
- KDM1A (lysine demethylase 1A): ExTRI; PMID 20123967
- EGF (epidermal growth factor): ExTRI; PMID 17644000
- RASA1 (RAS p21 protein activator 1): ExTRI; PMID 22318229
- WNT2 (Wnt family member 2): ExTRI; PMID 17644000
- SHH (sonic hedgehog signaling molecule): ExTRI; PMID 17644000
- RAF1 (Raf-1 proto-oncogene, serine/threonine kinase): ExTRI; PMID 8430097
